15q11.2 copy number variation syndrome
Organism: Homo sapiens. WikiPathways WP4940.
Classified as: disease pathway; fragile X syndrome; chromosomal deletion syndrome; genetic disease; chromosome 15q11.2 deletion syndrome

This pathway shows the genes known in the 15q11.2 region which can cause a copy number variation syndrome (CNV) if deleted or duplicated (or triplicated). These rare genetic syndromes are called 15q11.2 deletion or duplication syndrome, also known as Burnside-Butler syndrome (BBS). This region is relatively small compared to other CNVs but it contains with NIPA1 and NIPA2 two important magnesium transporters which are active in the central nervous system. CYFIP1 is an important interactor with FMR1, which is the causative gene for fragile X syndrome. The breakpoints (chr15:22,805,313-23,094,530 GRCh37/hg19) are defined as given in Kendall et al. 2017: https://doi.org/10.1016/j.biopsych.2016.08.014.

How the pathway is wired (the order is not curated; it follows the arrows of the diagram):
1. NIPA1 binds Mg²⁺ (PMID 17166836)
2. NIPA2 binds Mg²⁺ (PMID 18667602)
3. CYFIP1 binds FMR1 (PMID 11438699)
4. FMR1 -> [Fragile X syndrome]
5. TUBGCP5 binds Gamma tubulin complex:TUBGCP6:TUBGCP4:TUBGCP2:TUBGCP3:TUBGCP5 complex (PMID 26316498)
6. Chromosome 15:22,805,313 -> Chromosome 15:23,094,530
7. Chromosome 15:22,805,313 -> Chromosome 15:22,805,313

Also drawn, without a connecting line: ELMO2P1

Members (10): ELMO2P1, TUBGCP5, NIPA2, TUBGCP6, TUBGCP4, TUBGCP2, NIPA1, CYFIP1, TUBGCP3, FMR1

Compounds: Mg²⁺

Linked pathways: Fragile X syndrome
Diagram labels: RNA gene; Pseudogene; Transport of Mg
References:
- Goytain A et al. (2008) Functional characterization of NIPA2, a selective Mg2+ transporter. Am J Physiol Cell Physiol. PMID 18667602
- Schenck A et al. (2001) A highly conserved protein family interacting with the fragile X mental retardation protein (FMRP) and displaying selective interactions with FMRP-related proteins FXR1P and FXR2P. Proc Natl Acad Sci U S A. PMID 11438699
- Oakley BR et al. (2015) γ-Tubulin complexes in microtubule nucleation and beyond. Mol Biol Cell. PMID 26316498
- Goytain A et al. (2007) NIPA1(SPG6), the basis for autosomal dominant form of hereditary spastic paraplegia, encodes a functional Mg2+ transporter. J Biol Chem. PMID 17166836